Prodh (MGI:MGI:97770)
GO-CAM causal activity model. Organism: Mus musculus.

Annotated activities:
- Prodh has proline dehydrogenase activity [sequence similarity: PMID 10192398]
Other statements:
- Prodh (located in mitochondrial inner membrane) [high throughput direct assay: PMID 12865426]
- Prodh (located in mitochondrion) [direct assay: PMID 18775783]